satraplatin
Mus musculus, Comparative Toxicogenomics Database, MeSH C081294

Interactions in context:
- ATP7A protein results in decreased susceptibility to satraplatin metabolite (PMID 16170571)
- ATP7B protein results in decreased susceptibility to satraplatin metabolite (PMID 16170571)
